Porfiromycin
Homo sapiens, Comparative Toxicogenomics Database, MeSH D011160

Interactions in context:
- APEX1 protein results in increased reduction of and results in increased susceptibility to Porfiromycin (PMID 10190555)
